MNXR155251: CDP-choline: diacylglycerol choline phosphotransferase (16:1(9Z)/22:6(4Z,7Z,10Z,13Z,16Z,19Z))

Reaction: 1,2-Diacyl-sn-glycerol(16:1(9Z)/22:6(4Z,7Z,10Z,13Z,16Z,19Z)) + CDP-choline = Phosphatidylcholine(16:1(9Z)/22:6(4Z,7Z,10Z,13Z,16Z,19Z)) + CMP
Not balanced or not checked.
Compounds:
- 1,2-Diacyl-sn-glycerol(16:1(9Z)/22:6(4Z,7Z,10Z,13Z,16Z,19Z)) (MNXM1091530; biggM:12dgr1619Z226n3)
- CDP-choline (MNXM1103046; chebi:58779), C14H25N4O11P2, charge -1, SMILES C[N+](C)(C)CCOP(=O)([O-])OP(=O)([O-])OC[C@H]1O[C@@H](N2C=CC(N)=NC2=O)[C@H](O)[C@@H]1O
- Phosphatidylcholine(16:1(9Z)/22:6(4Z,7Z,10Z,13Z,16Z,19Z)) (MNXM1093746; biggM:pc1619Z226n3)
- CMP (MNXM1103302; chebi:60377), C9H12N3O8P, charge -2, SMILES NC1=NC(=O)N([C@@H]2O[C@H](COP(=O)([O-])[O-])[C@@H](O)[C@H]2O)C=C1

The same reaction in each source database:
- BiGG CHOPT_HDE_DHA_c (CDP-choline: diacylglycerol choline phosphotransferase (16:1(9Z)/22:6(4Z,7Z,10Z,13Z,16Z,19Z))): CMP C9H12N3O8P + H+ + Phosphatidylcholine(16:1(9Z)/22:6(4Z,7Z,10Z,13Z,16Z,19Z)) = CDPcholine C14H25N4O11P2 + 1,2-Diacyl-sn-glycerol(16:1(9Z)/22:6(4Z,7Z,10Z,13Z,16Z,19Z))
